Fertirelin
KEGG drug group DG01346

[Class]
  Hormonal agent
  DG01494  Gonadotropin-releasing hormone receptor agonist

[Members]
  D07957  Fertirelin (INN)
  D04174  Fertirelin acetate (USAN)
